chorismate synthase (Chorismate synthase, aroC, UniProt P12008)

Organism: Escherichia coli K-12
EC: 4.2.3.5
Copies in the complex: 4

Function:
Involved in chorismate synthase activity. 5-O-(1-carboxyvinyl)-3-phosphoshikimate = chorismate + phosphate.

Reactions catalysed:
5-enolpyruvyl-shikimate 3-phosphate => Phosphate + Chorismate